Thyroxine
Danio rerio, Comparative Toxicogenomics Database, MeSH D013974

Thyroxine results in increased expression of mRNA:
- dio3b, slc16a2, thraa, thrb (PMID 33745965)
- mbpa (PMID 27462272)

Thyroxine results in decreased expression of mRNA:
- tshba (PMID 22571824)

Interactions in context:
- Ammonia inhibits the reaction [Thyroxine results in increased expression of DIO3B mRNA] (PMID 33745965)
- Ammonia inhibits the reaction [Thyroxine results in increased expression of SLC16A2 mRNA] (PMID 33745965)
- Thyroxine inhibits the reaction [Methimazole results in increased expression of TG mRNA] (PMID 25962731)
- Ammonia inhibits the reaction [Thyroxine results in increased expression of THRAA mRNA] (PMID 33745965)
- Ammonia inhibits the reaction [Thyroxine results in increased expression of THRB mRNA] (PMID 33745965)
- Thyroxine inhibits the reaction [Triiodothyronine binds to THRB protein] (PMID 29409039)

Effects on cell and tissue processes:
- Thyroxine affects larval development, in Animal Fins (PMID 31121238)
- Thyroxine affects larval development, in Body Regions (PMID 31121238)
- Thyroxine affects larval development, in Facial Bones (PMID 31121238)
- Ammonia affects the reaction [[Thyroxine affects response to light stimulus] which affects larval locomotory behavior], in Embryo, Nonmammalian (PMID 33745965)
- [Thyroxine affects response to light stimulus] which affects larval locomotory behavior, in Embryo, Nonmammalian (PMID 33745965)
- Thyroxine affects locomotory behavior (PMID 29078070)
- [4-bromo-2-(4-chlorophenyl)-5-(trifluoromethyl)-1H-pyrrole-3-carbonitrile results in increased negative regulation of thyroid hormone generation] which results in decreased abundance of Thyroxine, in Embryo, Nonmammalian (PMID 33027873)
- [tris(2-butoxyethyl) phosphate results in increased negative regulation of thyroid hormone generation] which results in decreased secretion of Thyroxine, in Serum (PMID 30149310)
- Thyroxine affects phototaxis (PMID 31121238)
- [Thyroxine affects phototaxis] which affects swimming behavior (PMID 31121238)
- [Chlorpyrifos results in increased positive regulation of thyroid hormone generation] which results in increased abundance of Thyroxine, in Tissues (PMID 32738127)
- [Chlorpyrifos results in increased positive regulation of thyroid hormone generation] which results in increased abundance of Thyroxine, in Liver (PMID 32738127)
- [Ethylenethiourea results in increased positive regulation of thyroid hormone generation] which results in increased abundance of Thyroxine, in Tissues (PMID 32738127)
- [sodium arsenite results in increased positive regulation of thyroid hormone generation] which results in increased abundance of Thyroxine, in Tissues (PMID 26057477)
- [tris(2-butoxyethyl) phosphate results in increased positive regulation of thyroid hormone generation] which results in increased abundance of Thyroxine, in Embryo, Nonmammalian (PMID 28772162)
- [2,2',4,4',5-brominated diphenyl ether affects regulation of thyroid hormone generation] which affects the abundance of Thyroxine, in Blood (PMID 30978398)
- [[Ethylenethiourea co-treated with Chlorpyrifos] affects regulation of thyroid hormone generation] which affects the abundance of Thyroxine, in Tissues (PMID 32738127)
- Thyroxine affects response to light stimulus, in Embryo, Nonmammalian (PMID 33745965)
- [Thyroxine affects visual behavior] which affects swimming behavior (PMID 31121238)
- [bisphenol F results in increased thyroid hormone generation] which results in increased abundance of Thyroxine, in Embryo, Nonmammalian (PMID 30639807)
- [bisphenol S affects thyroid hormone generation] which results in increased abundance of Thyroxine, in Embryo, Nonmammalian, Eye (PMID 36574878)
- [decabromobiphenyl ether affects thyroid hormone generation] which results in decreased abundance of Thyroxine, in Tissues (PMID 31188578)
- [decabromodiphenyl ethane results in increased thyroid hormone generation] which results in increased abundance of Thyroxine, in Tissues (PMID 31188578)
- [icariin affects thyroid hormone generation] which results in increased abundance of Thyroxine, in Embryo, Nonmammalian (PMID 37898232)
- [tebuconazole affects thyroid hormone generation] which affects the abundance of Thyroxine, in Embryo, Nonmammalian (PMID 36640570)
- [tris(1,3-dichloro-2-propyl)phosphate affects thyroid hormone generation] which results in decreased abundance of Thyroxine, in Plasma (PMID 26356387)
- [bifenthrin affects thyroid hormone metabolic process] which affects the abundance of Thyroxine, in Embryo, Nonmammalian (PMID 34979316)
- [bisphenol AF affects thyroid hormone metabolic process] which results in decreased abundance of Thyroxine, in Embryo, Nonmammalian (PMID 35131240)
- [Chlorpyrifos affects thyroid hormone metabolic process] which results in increased abundance of Thyroxine, in Testis (PMID 34571837)
- [Dichlorodiphenyl Dichloroethylene affects thyroid hormone metabolic process] which results in decreased abundance of Thyroxine, in Embryo, Nonmammalian (PMID 31518776)
- [Fluoxetine affects thyroid hormone metabolic process] which results in decreased abundance of Thyroxine, in Embryo, Nonmammalian (PMID 39875209)
- [o,p'-DDT affects thyroid hormone metabolic process] which results in increased abundance of Thyroxine, in Embryo, Nonmammalian (PMID 31518776)
- [tebuconazole affects thyroid hormone metabolic process] which results in increased abundance of Thyroxine, in Embryo, Nonmammalian (PMID 34979316)
- [thifluzamide affects thyroid hormone metabolic process] which results in decreased abundance of Thyroxine, in Body Regions (PMID 34635929)
- Thyroxine affects thyroid hormone metabolic process, in Embryo, Nonmammalian (PMID 37011514)
- [trifloxystrobin affects thyroid hormone metabolic process] which results in decreased abundance of Thyroxine, in Embryo, Nonmammalian (PMID 37011514)
- [triphenyltin affects thyroid hormone metabolic process] which results in decreased abundance of Thyroxine, in Body Regions (PMID 32173372)
- [triphenyltin chloride affects thyroid hormone metabolic process] which affects the abundance of Thyroxine, in Body Regions (PMID 32525014)
- Zearalenone affects the reaction [[trifloxystrobin affects thyroid hormone metabolic process] which results in decreased abundance of Thyroxine], in Embryo, Nonmammalian (PMID 37011514)
- Thyroxine affects visual behavior (PMID 31121238)
